MNXR180791: phospholipid: diacylglycerol acyltransferase (18:1(11Z))

Reaction: 1,2-Diacyl-sn-glycerol (1-hexadecanoyl,2-(9Z)-octadecenoyl, 16:0/18:1(9Z)) + 1-hexadecanoyl,2-(11Z)-octadecenoyl-sn-glycerol 3-phosphate = Triacylglycerol (16:0/18:1(9Z)/18:1(11Z)) + 1-hexadecanoyl-sn-glycerol 3-phosphate
Not balanced or not checked.
Compounds:
- 1,2-Diacyl-sn-glycerol (1-hexadecanoyl,2-(9Z)-octadecenoyl, 16:0/18:1(9Z)) (MNXM145574; biggM:12dgr1601819Z)
- 1-hexadecanoyl,2-(11Z)-octadecenoyl-sn-glycerol 3-phosphate (MNXM145834; biggM:pa16018111Z)
- Triacylglycerol (16:0/18:1(9Z)/18:1(11Z)) (MNXM728757; seedM:cpd30571)
- 1-hexadecanoyl-sn-glycerol 3-phosphate (MNXM732966; seedM:cpd15327)

The same reaction in each source database:
- ModelSEED rxn35032 (phospholipid: diacylglycerol acyltransferase (18:1(11Z)); R_PLDAGAT1601819Z18111Z1): 1,2-Diacyl-sn-glycerol (1-hexadecanoyl,2-(9Z)-octadecenoyl, 16:0/18:1(9Z)) + 1-hexadecanoyl,2-(11Z)-octadecenoyl-sn-glycerol 3-phosphate = 1-hexadecanoyl-sn-glycerol 3-phosphate + Triacylglycerol (16:0/18:1(9Z)/18:1(11Z))
